Reaction: H+ + NADPH + O2 + Calcidiol <-> H2O + NADP+ + Dihydroxyvitamin D3 (SABIO-RK)
MetaNetX Reaction: MNXR151398

Homo sapiens: vitamin D3 24-hydroxylase (EC 1.14.15.16), CYP24A1 (Q07973). Source: Metabolism of A-ring diastereomers of 1alpha,25-dihydroxyvitamin D3 by CYP24A1 (PMID 15358094).
  - O2 + NADPH + H+ + Calcidiol => H2O + NADP+ + Dihydroxyvitamin D3; rate law Michaelis-Menten; recombinant; pH 7.4; Km(Calcidiol) 1.8e-07 ± 5e-08 M, Vmax 0.012 ± 0.004667 mol s^-1 mol^-1, concentration(unknown compound) 1e-08 to 3e-08 M, concentration(NADPH) 0.001 M, concentration(Calcidiol) 0 to 1e-06 M
Pseudonocardia autotrophica: cholestanetriol 26-monooxygenase (EC 1.14.15.15), vdh (C4B644). Source: Purification, characterization, and directed evolution study of a vitamin D3 hydroxylase from Pseudonocardia autotrophica (PMID 19450562).
  - H+ + O2 + Calcidiol + NADPH => H2O + NADP+ + Dihydroxyvitamin D3; rate law Michaelis-Menten; recombinant; pH 7.5, 30 °C; concentration(Calcidiol) 5e-07 to 0.0001 M, concentration(unknown compound) 5e-07 M, Vmax 0.005618 ± 0.00011 mol s^-1 mol^-1, Km(Calcidiol) 7.1e-06 ± 4e-07 M, concentration(NADPH) 0.002 M